Caption: In contrast to the classical black box approach (black line), this scheme assumes two major pathways in this response, both of which mediated by shifts in different aspects of community structure: In the Adjustment pathway (full lines in blue), changes in resources trigger shifts in the level of activity and other cellular properties of the existing dominant phylotypes. In this scenario, change in community composition involves shifts in the relative abundance of the existing taxa, but not their identity (i.e. rearrangement, dashed blue line). In the Replacement scenario (red lines), resource gradients trigger shifts in the composition of the community, in terms of the identity of the dominant phylotypes, which have intrinsically different single-cell characteristics. In both scenarios, the final metabolic response is mediated by shifts in the physiological structure, that is, the distribution of activity and physiological states within the community. In either scenario, the response may or not include changes in biomass or cell abundance. The Adjustment scenario is associated to either modest environmental changes, or to communities that are more collectively more plastic. The Replacement scenario is associated to either steep environmental gradients, or to communities that are collectively less plastic. In this context of this scheme, functional plasticity refers to the breadth of capacities to perform specific processes, for example, the forms of N or the specific organic substrates that can be used at the community level. Metabolic plasticity, on the other hand, refers to the breadth of metabolic activity, in terms of rates of major processes such as respiration and growth, for example, associated to any given bacterial community composition, under varying environmental conditions. We quantitatively tested variations of these two basic scenarios using path analysis (see ).
Paper: Composition Influences the Pathway but not the Outcome of the Metabolic Response of Bacterioplankton to Resource Shifts. Jérôme Comte, et al. PLoS One. 2011;6(9):e25266. PMC3181318, F1
Pathway figure: Composition Influences the Pathway but not the Outcome of the Metabolic Response of Bacterioplankton to Resource Shifts
